Reaction: Coenzyme A + N-Bromoacetyltryptamine <-> Hydrobromic acid + CoA-S-acetyl tryptamine (SABIO-RK)

Ovis aries: aralkylamine N-acetyltransferase (EC 2.3.1.87).
  - N-Bromoacetyltryptamine + Coenzyme A => CoA-S-acetyl tryptamine + Hydrobromic acid; rate law Competitive inhibition; recombinant; pH 6.8, 30 °C; concentration(N-Bromoacetyltryptamine) 0.002 M, Ki(3'-dephospho-CoA-S-acetyl tryptamine) 6e-05 M, concentration(Coenzyme A) 0.0005 M
Ovis aries: aralkylamine N-acetyltransferase (EC 2.3.1.87), AANAT (Q29495). Source: Mechanism-based inhibition of the melatonin rhythm enzyme: pharmacologic exploitation of active site functional plasticity (PMID 10535937).
  - N-Bromoacetyltryptamine + Coenzyme A => Hydrobromic acid + CoA-S-acetyl tryptamine; tissue pineal gland; rate law Michaelis-Menten; recombinant; pH 6.8, 30 °C; concentration(N-Bromoacetyltryptamine) 0.0005 to 0.008 M, concentration(unknown compound) 3e-07 to 5e-06 M, kcat 2.7 s^-1, concentration(Coenzyme A) 0.002 M, Km(N-Bromoacetyltryptamine) 0.0036 M
  - N-Bromoacetyltryptamine + Coenzyme A => Hydrobromic acid + CoA-S-acetyl tryptamine; tissue pineal gland; rate law Michaelis-Menten; recombinant; pH 6.8, 30 °C; concentration(N-Bromoacetyltryptamine) 0.002 M, Km(Coenzyme A) 0.00015 M, kcat/Km(Coenzyme A) 1.8e+04 M^-1 s^-1, concentration(Coenzyme A) 5e-05 to 0.002 M, concentration(unknown compound) 3e-07 to 5e-06 M, kcat 2.7 s^-1
  - N-Bromoacetyltryptamine + Coenzyme A => Hydrobromic acid + CoA-S-acetyl tryptamine; tissue pineal gland; rate law Competitive product inhibition; recombinant; pH 6.8, 30 °C; concentration(Coenzyme A) 0.0005 M, concentration(N-Bromoacetyltryptamine) 0.002 M, Ki(CoA-S-acetyl tryptamine) 3.3e-05 M
  - N-Bromoacetyltryptamine + Coenzyme A => Hydrobromic acid + CoA-S-acetyl tryptamine; tissue pineal gland; inhibited by CoA-S-propanoyl tryptamine; rate law Competitive inhibition; recombinant; pH 6.8, 30 °C; Ki(CoA-S-propanoyl tryptamine) 3.5e-05 M, concentration(Coenzyme A) 0.0005 M, concentration(N-Bromoacetyltryptamine) 0.002 M
  - N-Bromoacetyltryptamine + Coenzyme A => CoA-S-acetyl tryptamine + Hydrobromic acid; tissue pineal gland; inhibited by CoA-S-pentanoyl tryptamine; rate law Competitive inhibition; recombinant; pH 6.8, 30 °C; concentration(N-Bromoacetyltryptamine) 0.002 M, Ki(CoA-S-pentanoyl tryptamine) 0.0002 M, concentration(Coenzyme A) 0.0005 M
  - N-Bromoacetyltryptamine + Coenzyme A => CoA-S-acetyl tryptamine + Hydrobromic acid; tissue pineal gland; inhibited by CoA-S-carbonyl tryptamine; rate law Competitive inhibition; recombinant; pH 6.8, 30 °C; concentration(Coenzyme A) 0.0005 M, Ki(CoA-S-carbonyl tryptamine) 5.8e-05 M, concentration(N-Bromoacetyltryptamine) 0.002 M
  - Coenzyme A + N-Bromoacetyltryptamine => Hydrobromic acid + CoA-S-acetyl tryptamine; tissue pineal gland; inhibited by N-[2-(S-Coenzyme A)-propan-1-on]tryptamine amid; rate law Competitive inhibition; recombinant; pH 6.8, 30 °C; Ki(N-[2-(S-Coenzyme A)-propan-1-on]tryptamine amid) 2.6e-06 M, concentration(Coenzyme A) 0.0005 M, concentration(N-Bromoacetyltryptamine) 0.002 M
  - Coenzyme A + N-Bromoacetyltryptamine => CoA-S-acetyl tryptamine + Hydrobromic acid; tissue pineal gland; inhibited by CoA-S-acetyl 5-bromotryptamine; rate law Competitive inhibition; recombinant; pH 6.8, 30 °C; concentration(Coenzyme A) 0.0005 M, Ki(CoA-S-acetyl 5-bromotryptamine) 1.23e-05 M, concentration(N-Bromoacetyltryptamine) 0.002 M
  - Coenzyme A + N-Bromoacetyltryptamine => CoA-S-acetyl tryptamine + Hydrobromic acid; tissue pineal gland; inhibited by CoA-S-acetyl 5-hydroxytryptamine; rate law Competitive inhibition; recombinant; pH 6.8, 30 °C; concentration(N-Bromoacetyltryptamine) 0.002 M, Ki(CoA-S-acetyl 5-hydroxytryptamine) 1.74e-05 M, concentration(Coenzyme A) 0.0005 M
Ovis aries: aralkylamine N-acetyltransferase (EC 2.3.1.87), AANAT (Q29495). Source: Investigation of the roles of catalytic residues in serotonin N-acetyltransferase (PMID 11884405).
  - Coenzyme A + N-Bromoacetyltryptamine => CoA-S-acetyl tryptamine + Hydrobromic acid
  values for mutant Y168F GST-fusion, pH 6.8, 30.0 °C: Km(N-Bromoacetyltryptamine) 3e-05 M, Km(Coenzyme A) 3e-05 M, kcat(N-Bromoacetyltryptamine) 0.009 s^-1, kcat(Coenzyme A) 0.009 s^-1